glutaryl-CoA degradation

Organism: Homo sapiens
Source: HumanCyc (Pathway Commons 12) PWY-5177

glutaryl-coa glutaryl-coa is a common intermediate in the degradation of many different compounds, such as benzoate and benzoyl-CoA, lys, trp and many more. In this pathway glutaryl-coa is degraded by β-oxidation to 2 molecules of acetyl-CoA and one molecule of carbon-dioxide. This pathway can operate under both anaerobic (PMID 8436125) and aerobic conditions (PMID 11705404), although the enzymes catalyzing it may be specialized for either aerobic or anaerobic operation.
Evidence (PubMed): 8436125

Steps in order:

Step 1: glutaryl-CoA + an oxidized electron-transfer flavoprotein → (E)-glutaconyl-CoA + a reduced electron-transfer flavoprotein
Equation: an oxidized electron-transfer flavoprotein + glutaryl-CoA [cytosol] -> (E)-glutaconyl-CoA [cytosol] + a reduced electron-transfer flavoprotein
Catalyst: GCD (GCDH) [mitochondrion] (EC 1.3.8.-)
Leads to: step 2

Step 2: (E)-glutaconyl-CoA + H+ → CO2 + crotonyl-CoA
Equation: (E)-glutaconyl-CoA + H+ -> CO2 + crotonyl-CoA
Compartment: cytosol
Catalyst: GCD (GCDH) [mitochondrion] (EC 4.1.1.70)
Leads to: step 3

Step 3: crotonyl-CoA + H2O → (S)-3-hydroxybutanoyl-CoA
Equation: H2O + crotonyl-CoA -> (S)-3-hydroxybutanoyl-CoA
Compartment: cytosol
EC 4.2.1.-
Leads to: step 4

Step 4: (S)-3-hydroxybutanoyl-CoA + NAD+ ↔ acetoacetyl-CoA + NADH + H+
Equation: (S)-3-hydroxybutanoyl-CoA + NAD+ -> NADH + H+ + acetoacetyl-CoA
Compartment: cytosol
EC 1.1.1.35
Leads to: step 5

Step 5: 2 acetyl-CoA ↔ acetoacetyl-CoA + coenzyme A
Equation: 2 acetyl-CoA <=> coenzyme A + acetoacetyl-CoA
Compartment: cytosol
Catalyst: 3-ketoacyl-CoA thiolase, peroxisomal (ACAA1) [peroxisome] | cytosolic acetyl-CoA acetyltransferase | mitochondrial acetyl-CoA acetyltransferase; activated by Na+; activated by K+ | trifunctional enzyme beta subunit, mitochondrial precursor (HADHB) [mitochondrion] (EC 2.3.1.9)
Where:
  cytosolic acetyl-CoA acetyltransferase = complex of 4 acetyl-CoA acetyltransferase (ACAT2)
  mitochondrial acetyl-CoA acetyltransferase = complex of 4 acetyl-CoA acetyltransferase monomer (ACAT1)
Evidence (PubMed): 15733928, 17371050

Genes (5): ACAA1, ACAT1, ACAT2, GCDH, HADHB